Automatic matches of the figure's words to Homo sapiens gene names (unchecked): CRNDE, HNRNPA2B1, KRAS, TRIM21

Caption: By hindering hnRNPA2B1 from binding to the E3 ubiquitin ligase TRIM21, whose mediated ubiquitin-dependent degradation was thereby inhibited, CRNDE protected the stability of hnRNPA2B1’s high protein expression in CRC. Supported by the high level of the oncogenic molecule CRNDE, hnRNPA2B1 bound to KRAS mRNA and promoted KRAS mRNA nucleus export to enter the ribosomal translation program, subsequently activating the MAPK signaling pathway and ultimately accelerating the malignant progression of CRC.
Paper: CRNDE mediated hnRNPA2B1 stability facilitates nuclear export and translation of KRAS in colorectal cancer. Ya Lu, et al. Cell Death Dis. 2023 Sep;14(9):611. PMC10505224, F0
Pathway figure: By hindering hnRNPA2B1 from binding to the E3 ubiquitin ligase TRIM21, whose mediated ubiquitin-dependent degradation was thereby inhibited, CRNDE protected the stability of hnRNPA2B1’s high protein expression in CRC
